Organism: Homo sapiens

Regulation collected from pathway and interaction resources:
- AR (Androgen receptor) regulates transcription of [this gene product] [HTRIdb; PMID 20610535]
- FOXP3 (Forkhead box protein P3) regulates transcription of [this gene product] [HTRIdb; PMID 20554955]
- Binding partners, no direction known: MDFI [HPRD, SPIKE; PMID 16189514, 17145710]

Intercellular roles and location: intracellular, transmembrane

Target: TMEM241
Identifier: Q24JQ0
Protein name: UDP-N-acetylglucosamine transporter SLC35D4